MNXR115138: N-acetyl-beta-glucosaminyl-glycoprotein 4-beta-N-acetylgalactosaminyltransferase

Reaction: UDP-N-acetyl-alpha-D-galactosamine + an N-acetyl-beta-D-glucosaminyl derivative = UDP + beta-D-GalpNAc-(1->4)-beta-D-GlcpNAc
Not balanced or not checked.
Compounds:
- UDP-N-acetyl-alpha-D-galactosamine (MNXM1100890; chebi:67138), C17H25N3O17P2, charge -2, SMILES CC(=O)N[C@H]1[C@@H](OP(=O)([O-])OP(=O)([O-])OC[C@H]2O[C@@H](N3C=CC(=O)NC3=O)[C@H](O)[C@@H]2O)O[C@H](CO)[C@H](O)[C@@H]1O
- an N-acetyl-beta-D-glucosaminyl derivative (MNXM731263; chebi:61631), C8H14NO6*, charge 0, SMILES [*]O[C@@H]1O[C@H](CO)[C@@H](O)[C@H](O)[C@H]1NC(C)=O
- UDP (MNXM1102128; chebi:58223), C9H11N2O12P2, charge -3, SMILES O=C1C=CN([C@@H]2O[C@H](COP(=O)([O-])OP(=O)([O-])[O-])[C@@H](O)[C@H]2O)C(=O)N1
- beta-D-GalpNAc-(1->4)-beta-D-GlcpNAc (MNXM1364418; chebi:68448), C16H28N2O11, charge 0, SMILES CC(=O)N[C@@H]1[C@@H](O)[C@H](O[C@@H]2O[C@H](CO)[C@H](O)[C@H](O)[C@H]2NC(C)=O)[C@@H](CO)O[C@H]1O
EC numbers: 2.4.1.244 (N-acetyl-beta-glucosaminyl-glycoprotein 4-beta-N-acetylgalactosaminyltransferase)

The same reaction in each source database:
- MetaCyc 2.4.1.244-RXN: UDP-N-acetyl-alpha-D-galactosamine + an N-acetyl-beta-D-glucosaminyl-R = N-acetyl-beta-D-galactosaminyl-(1->4)-N-acetyl-beta-D-glucosaminyl-[protein] + H+ + UDP
